mir16 fam (mir16  family)
Signalling relations curated in SPIKE. Organism: Homo sapiens.

Family with members: MIR16-2, MIR16-1
Downstream: mir16 fam inhibits (-) CHUK by mrna stability [Ma 2011, PMID 21502305] [Li 2010, PMID 20711193]